Main signaling pathways involved in CD19-BBζ T cells and CD19-28ζ T cells
Mechanisms underlying CD19-positive ALL relapse after anti-CD19 CAR T cell therapy and associated strategies. Yuru Nie, et al. Biomark Res. 2020;8:18. PMC7254656, F2

Main signaling pathways involved in CD19-BBζ T cells and CD19-28ζ T cells. a A high mitochondrial respiratory capacity promotes metabolism and differentiation. 4-1BB domain signaling activates the PI3K pathway and upregulates Bcl-xL and BFL-1 expression. Tonic CAR-derived 4-1BB signaling activates the NF-B pathway and enhances FAS-dependent apoptosis. CD19-BBζ T cells diminish the expression of exhaustion-associated molecules more than CD19-28ζ T cells. b The main signaling pathways involved in CD19-28ζ T cells. CAR T cell inhibition induced by regulatory T cells, IL-10 and TGF-β can be reduced by the incorporation of the CD28 domain. CD19-28ζ T cells exhibit enhanced activation of the transcription factor NF-B and promote cytokine secretion. CD19-28ζ T cells are more likely to result in the development of severe CRS than CD19-BBζ T cells. However, tonic CAR CD3ζ phosphorylation triggered by clustering of the CAR single-chain variable fragment (scFv) leads to more rapid exhaustion

Text mining of the figure suggests these Homo sapiens genes: SCFV, CD28, ICAM1
